Text mining of the figure suggests these Homo sapiens genes: DUOX1, RAC1, NOX3, PRKCD, PRKCE, NCF1, PRKCG, NOX4, NOX5, PRKCB, CYBB, DUOX2, NCF4, CYBA, PRKCQ, NOX1, NCF2, PRKCA, PRKD3, MTOR, SPINK5, DSP, FPR1, PRKCH, PRKCI, PRKCZ

Caption: Link between mTOR-mediated autophagy regulation and NET formation in neutrophils. The present study demonstrated a key role of mTOR in NET release. fMLP binds to the specific G protein-coupled receptor and potently activates NADPH oxidase, leading to reactive oxygen species production; in parallel, mTOR activation downstream of fMLP signaling prevents neutrophils from undergoing autophagy. The abrogation of mTOR activity by rapamycin drives autophagy and consequently induces histone citrullination and NET release in response to fMLP. Cytoskeletal components such as actin, myosin, and microtubules are required for autophagy and NET formation.
Paper: Pivotal role for the mTOR pathway in the formation of neutrophil extracellular traps via regulation of autophagy. Asako Itakura, et al. Am J Physiol Cell Physiol. 2013 Aug 1;305(3):C348-C354. PMC3742850, Fig. 5
Pathway figure: Link between mTOR-mediated autophagy regulation and NET formation in neutrophils
